Possible Caenorhabditis elegans genes, matched automatically to the figure's text: pie-1, top-2, met-2, set-25, cec-4, hpl-2, ruvb-1

Caption: Summary of events that comprise a genome activation-repression-reactivation cycle in the developing C. elegans germline. Please see main text for details.
Paper: A global chromatin compaction pathway that represses germline gene expression during starvation. Mezmur D. Belew, et al. J Cell Biol. 2021 Sep 6;220(9):e202009197. PMC8210574, F6
Pathway figure: Global chromatin compaction pathway that represses germline gene expression during starvation
